Organism: Blastocystis sp. subtype 1 (strain ATCC 50177 / NandII)

Sub-pathway: succinate from succinyl-CoA (ligase route)
Step 1 of 1: Succinate--CoA ligase [ADP-forming] subunit alpha, gene SCSa, UniProt B3FHT4, EC 6.2.1.5
  succinate + ATP + CoA = succinyl-CoA + ADP + phosphate [RHEA:17661] PMID:18452512
  Location: Hydrogenosome
  Function: Succinyl-CoA synthetase functions in the citric acid cycle (TCA), coupling the hydrolysis of succinyl-CoA to the synthesis of ATP and thus represents the only step of substrate-level phosphorylation in the TCA. The alpha subunit of the enzyme binds the substrates coenzyme A and phosphate, while succinate binding and nucleotide specificity is provided by the beta subunit.
  Evidence for the pathway: curator inference (PMID:18452512)
Step 1 of 1: Succinate--CoA ligase [ADP-forming] subunit beta, gene SCSb, UniProt B3FHP0, EC 6.2.1.5
  succinate + ATP + CoA = succinyl-CoA + ADP + phosphate [RHEA:17661] PMID:18452512
  Cofactors: Mg(2+)
  Location: Hydrogenosome
  Function: Succinyl-CoA synthetase functions in the citric acid cycle (TCA), coupling the hydrolysis of succinyl-CoA to the synthesis of ATP and thus represents the only step of substrate-level phosphorylation in the TCA. The beta subunit provides nucleotide specificity of the enzyme and binds the substrate succinate, while the binding sites for coenzyme A and phosphate are found in the alpha subunit.
  Evidence for the pathway: curator inference (PMID:18452512)

Pathway: tricarboxylic acid cycle (carbohydrate metabolism) in Blastocystis sp. subtype 1 (strain ATCC 50177 / NandII).
